Organism: Caulobacterales
Source: RegPrecise 3
Regulator type: Transcription factor
Regulation mode: repressor
Genomes: Caulobacter crescentus CB15 (9 genes); Caulobacter sp. K31 (11 genes); Phenylobacterium zucineum HLK1 (8 genes); Caulobacter segnis ATCC 21756 (8 genes)
Most common sites: CAATGTAACCCATTTCATGG, CCATGAAATGGGTTACATTG, CAATGTAATCGAATTCATCG, CGATGAATTCGATTACATTG, ATATGTAATCGAATACACAA, TGATGTAATCGAAATCATCG

Regulated gene orthologs, most conserved first:
- cyc (Cytochrome c2): 3 of 4 genomes (CC1632, Caul_4608, Cseg_2109)
- PF06439 (Domain of Unknown Function (DUF1080)): 2 of 4 genomes (CC1633, Caul_4607)

Regulog: CC1627 - Caulobacterales
Biological process: Sugar utilization
Regulator family: LacI
